Levonorgestrel
Organism: Homo sapiens

Receptors in cell-cell communication lists:
ADRA1A (Alpha-1A adrenergic receptor): listed by MetaLinksDB; metabolite binding; score 800
AR (Androgen receptor): listed by MetaLinksDB; metabolite binding; score 818; metabolite activation
ESR1 (Estrogen receptor): listed by MetaLinksDB; metabolite binding; score 828; metabolite activation
PGR (Progesterone receptor): listed by MetaLinksDB; metabolite binding; score 976; metabolite activation